Text mining of the figure suggests these Homo sapiens genes: ICAM1, KY, RHO, MT-CO2, MT-CO1, C2

Caption: Concept map depicting four major pathways for the occurrence of CVS following aSAH. Inflammatory pathway is shown in yellow and explains how ibuprofen may act as a prophylactic agent in this scenario. Numbers in parentheses are representative of corresponding reference for that branch, all concept map references are available in , part 1. aSAH, aneurysmal subarachnoid haemorrhage; Ca++, Calcium ion; cGMP, cyclic guanosine monophosphate; COX, cyclooxygenase; DAG, diacylglycerol; ETA, endothelin A; ET, endothelin; Hgb, hemoglobin; ICAM-1, intercellular adhesion molecule-1; IP3, inositol trisphosphate; LFA-1, Lymphocyte function-associated antigen 1; Mac-1, macrophage-1 antigen; Met, metabolic; MLC 20, Myosin light chain 20; NO, nitric oxide; NO-LS, nitric oxide-like substance; PGF2α, prostaglandin F2 alpha; PGs, prostaglandins; PKC, protein kinase C; ROS, reactive oxygen species; SA, subarachnoid; TXAs, thromboxanes; TXA2, thromboxane A2; VCAM-1, vascular cell adhesion molecule-1.
Paper: Aneurysmal subarachnoid haemorrhage—cerebral vasospasm and prophylactic ibuprofen: a randomised controlled pilot trial protocol. Mojtaba Dayyani, et al. BMJ Open. 2022;12(4):e058895. PMC9006795, F1
Pathway figure: Aneurysmal subarachnoid haemorrhage—cerebral vasospasm and prophylactic ibuprofen: a randomised controlled pilot trial protocol
